MNXR144937: D-galacturonate transport via proton symport, reversible

Reaction: PMF [side 1] + aldehydo-D-galacturonate [side 1] = PMF [side 2] + aldehydo-D-galacturonate [side 2]
Mass and charge balanced. Transport between compartments.
Compounds:
- PMF (MNXM01; mnx:PMF), H, charge 1, SMILES [H+]
- aldehydo-D-galacturonate (MNXM736226; chebi:12952), C6H9O7, charge -1, SMILES O=C[C@H](O)[C@@H](O)[C@@H](O)[C@H](O)C(=O)[O-]

The same reaction in each source database:
- BiGG GALURt2r (D-galacturonate transport via proton symport, reversible): D-Galacturonate [cytosol] + H+ [cytosol] = D-Galacturonate [extracellular] + H+ [extracellular]
- BiGG GALURt2rpp (D-galacturonate transport via proton symport, reversible (periplasm)): D-Galacturonate [cytosol] + H+ [cytosol] = D-Galacturonate [periplasm] + H+ [periplasm]
- MetaCyc TRANS-RXN-123 (D-galacturonate:proton symport): D-galacturonate [outside] + H+ [outside] <=> D-galacturonate [inside] + H+ [inside]
- Rhea 29295: aldehydo-D-galacturonate(out) + H(+)(out) = aldehydo-D-galacturonate(in) + H(+)(in)
- VMH GALURt2r: h [cytosol] + D-Galacturonate [cytosol] => h [extracellular] + D-Galacturonate [extracellular]
- VMH GALURt2rpp: h [cytosol] + D-Galacturonate [cytosol] => h [periplasm] + D-Galacturonate [periplasm]
